EC 2.3.2.13, protein-glutamine gamma-glutamyltransferase (SABIO-RK enzyme)
Other names: protein-glutamine:amine gamma-glutamyltransferase; transglutaminase; Factor XIIIa; fibrinoligase; fibrin stabilizing factor; glutaminylpeptide gamma-glutamyltransferase; polyamine transglutaminase; tissue transglutaminase; R-glutaminyl-peptide:amine gamma-glutamyl transferase
Class: Transferases > Acyltransferases > Aminoacyltransferases

Reactions measured:
- Alkylamine + Protein glutamine <-> NH3 + Protein N5-alkylglutamine
- N,N-Dimethyl-1,4-phenylenediamine + Benzyloxycarbonyl-Gln-Ala <-> NH3 + Protein N5-alkylglutamine
- N,N-Dimethyl-1,4-phenylenediamine + Benzyloxycarbonyl-Gln-Gly <-> NH3 + Protein N5-alkylglutamine
- N,N-Dimethyl-1,4-phenylenediamine + Benzyloxycarbonyl-Gln-Leu <-> NH3 + Protein N5-alkylglutamine
- N,N-Dimethyl-1,4-phenylenediamine + Benzyloxycarbonyl-Gln-Val <-> NH3 + Protein N5-alkylglutamine
- N,N-Dimethyl-1,4-phenylenediamine + Benzyloxycarbonyl-Gln-Ser <-> NH3 + Protein N5-alkylglutamine
- N,N-Dimethyl-1,4-phenylenediamine + Benzyloxycarbonyl-Gln-Phe <-> NH3 + Protein N5-alkylglutamine
- N,N-Dimethyl-1,4-phenylenediamine + Benzyloxycarbonyl-Gln-Gly-Gly <-> NH3 + Protein N5-alkylglutamine
- Benzyloxycarbonyl-Gln-Gly + Glycine ethyl ester <-> NH3 + Benzyloxycarbonyl-alpha-L-glutamyl(gamma-glycineethylester)glycine